Organism: Bos taurus

Pathways
Cardiolipin Biosynthesis CL(18:0/18:1(9Z)/22:5(4Z,7Z,10Z,13Z,16Z)/22:5(7Z,10Z,13Z,16Z,19Z)) (SMP0078392); Cardiolipin Biosynthesis CL(18:0/18:1(9Z)/22:5(7Z,10Z,13Z,16Z,19Z)/18:0) (SMP0078393); Cardiolipin Biosynthesis CL(18:0/18:1(9Z)/22:5(7Z,10Z,13Z,16Z,19Z)/18:1(11Z)) (SMP0078394); Cardiolipin Biosynthesis CL(18:0/18:1(9Z)/22:5(7Z,10Z,13Z,16Z,19Z)/18:1(9Z)) (SMP0078395); Cardiolipin Biosynthesis CL(18:0/18:1(9Z)/22:5(7Z,10Z,13Z,16Z,19Z)/22:5(4Z,7Z,10Z,13Z,16Z)) (SMP0078396); Cardiolipin Biosynthesis CL(18:0/18:1(9Z)/22:5(7Z,10Z,13Z,16Z,19Z)/22:5(7Z,10Z,13Z,16Z,19Z)) (SMP0078397); Cardiolipin Biosynthesis CL(18:0/18:1(9Z)/22:6(4Z,7Z,10Z,13Z,16Z,19Z)/18:0) (SMP0078398); Cardiolipin Biosynthesis CL(18:0/18:1(9Z)/22:6(4Z,7Z,10Z,13Z,16Z,19Z)/18:1(11Z)) (SMP0078399); Cardiolipin Biosynthesis CL(18:0/18:1(9Z)/22:6(4Z,7Z,10Z,13Z,16Z,19Z)/18:1(9Z)) (SMP0078400); Cardiolipin Biosynthesis CL(18:0/18:1(9Z)/22:6(4Z,7Z,10Z,13Z,16Z,19Z)/22:6(4Z,7Z,10Z,13Z,16Z,19Z)) (SMP0078401); Cardiolipin Biosynthesis CL(18:0/18:2(9Z,12Z)/16:1(9Z)/16:1(9Z)) (SMP0078402); Cardiolipin Biosynthesis CL(18:0/18:2(9Z,12Z)/16:1(9Z)/18:0) (SMP0078403); Cardiolipin Biosynthesis CL(18:0/18:2(9Z,12Z)/16:1(9Z)/18:2(9Z,12Z)) (SMP0078404); Cardiolipin Biosynthesis CL(18:0/18:2(9Z,12Z)/18:0/18:2(9Z,12Z)) (SMP0078405); Cardiolipin Biosynthesis CL(18:0/18:2(9Z,12Z)/18:0/20:4(5Z,8Z,11Z,14Z)) (SMP0078406); Cardiolipin Biosynthesis CL(18:0/18:2(9Z,12Z)/18:0/22:5(4Z,7Z,10Z,13Z,16Z)) (SMP0078407); Cardiolipin Biosynthesis CL(18:0/18:2(9Z,12Z)/18:0/22:5(7Z,10Z,13Z,16Z,19Z)) (SMP0078408); Cardiolipin Biosynthesis CL(18:0/18:2(9Z,12Z)/18:0/22:6(4Z,7Z,10Z,13Z,16Z,19Z)) (SMP0078409); Cardiolipin Biosynthesis CL(18:0/18:2(9Z,12Z)/18:1(11Z)/18:0) (SMP0078410); Cardiolipin Biosynthesis CL(18:0/18:2(9Z,12Z)/18:1(11Z)/18:1(11Z)) (SMP0078411); Cardiolipin Biosynthesis CL(18:0/18:2(9Z,12Z)/18:1(11Z)/18:1(9Z)) (SMP0078412); Cardiolipin Biosynthesis CL(18:0/18:2(9Z,12Z)/18:1(11Z)/18:2(9Z,12Z)) (SMP0078413); Cardiolipin Biosynthesis CL(18:0/18:2(9Z,12Z)/18:1(9Z)/18:0) (SMP0078414); Cardiolipin Biosynthesis CL(18:0/18:2(9Z,12Z)/18:1(9Z)/18:1(11Z)) (SMP0078415); Cardiolipin Biosynthesis CL(18:0/18:2(9Z,12Z)/18:1(9Z)/18:1(9Z)) (SMP0078416); Cardiolipin Biosynthesis CL(18:0/18:2(9Z,12Z)/18:1(9Z)/18:2(9Z,12Z)) (SMP0078417); Cardiolipin Biosynthesis CL(18:0/18:2(9Z,12Z)/18:2(9Z,12Z)/16:0) (SMP0078418); Cardiolipin Biosynthesis CL(18:0/18:2(9Z,12Z)/18:2(9Z,12Z)/16:1(9Z)) (SMP0078419); Cardiolipin Biosynthesis CL(18:0/18:2(9Z,12Z)/18:2(9Z,12Z)/18:0) (SMP0078420); Cardiolipin Biosynthesis CL(18:0/18:2(9Z,12Z)/18:2(9Z,12Z)/18:1(11Z)) (SMP0078421); Cardiolipin Biosynthesis CL(18:0/18:2(9Z,12Z)/18:2(9Z,12Z)/18:1(9Z)) (SMP0078422); Cardiolipin Biosynthesis CL(18:0/18:2(9Z,12Z)/18:2(9Z,12Z)/18:2(9Z,12Z)) (SMP0078423); Cardiolipin Biosynthesis CL(18:0/18:2(9Z,12Z)/18:2(9Z,12Z)/20:4(5Z,8Z,11Z,14Z)) (SMP0078424); Cardiolipin Biosynthesis CL(18:0/18:2(9Z,12Z)/18:2(9Z,12Z)/22:5(4Z,7Z,10Z,13Z,16Z)) (SMP0078425); Cardiolipin Biosynthesis CL(18:0/18:2(9Z,12Z)/18:2(9Z,12Z)/22:5(7Z,10Z,13Z,16Z,19Z)) (SMP0078426); Cardiolipin Biosynthesis CL(18:0/18:2(9Z,12Z)/18:2(9Z,12Z)/22:6(4Z,7Z,10Z,13Z,16Z,19Z)) (SMP0078427); Cardiolipin Biosynthesis CL(18:0/18:2(9Z,12Z)/20:4(5Z,8Z,11Z,14Z)/18:0) (SMP0078428); Cardiolipin Biosynthesis CL(18:0/18:2(9Z,12Z)/20:4(5Z,8Z,11Z,14Z)/18:2(9Z,12Z)) (SMP0078429); Cardiolipin Biosynthesis CL(18:0/18:2(9Z,12Z)/20:4(5Z,8Z,11Z,14Z)/20:4(5Z,8Z,11Z,14Z)) (SMP0078430); Cardiolipin Biosynthesis CL(18:0/18:2(9Z,12Z)/22:5(4Z,7Z,10Z,13Z,16Z)/18:0) (SMP0078431); Cardiolipin Biosynthesis CL(18:0/18:2(9Z,12Z)/22:5(4Z,7Z,10Z,13Z,16Z)/18:2(9Z,12Z)) (SMP0078432); Cardiolipin Biosynthesis CL(18:0/18:2(9Z,12Z)/22:5(4Z,7Z,10Z,13Z,16Z)/22:5(4Z,7Z,10Z,13Z,16Z)) (SMP0078433); Cardiolipin Biosynthesis CL(18:0/18:2(9Z,12Z)/22:5(4Z,7Z,10Z,13Z,16Z)/22:5(7Z,10Z,13Z,16Z,19Z)) (SMP0078434); Cardiolipin Biosynthesis CL(18:0/18:2(9Z,12Z)/22:5(7Z,10Z,13Z,16Z,19Z)/18:0) (SMP0078435); Cardiolipin Biosynthesis CL(18:0/18:2(9Z,12Z)/22:5(7Z,10Z,13Z,16Z,19Z)/18:2(9Z,12Z)) (SMP0078436); Cardiolipin Biosynthesis CL(18:0/18:2(9Z,12Z)/22:5(7Z,10Z,13Z,16Z,19Z)/22:5(4Z,7Z,10Z,13Z,16Z)) (SMP0078437); Cardiolipin Biosynthesis CL(18:0/18:2(9Z,12Z)/22:5(7Z,10Z,13Z,16Z,19Z)/22:5(7Z,10Z,13Z,16Z,19Z)) (SMP0078438); Cardiolipin Biosynthesis CL(18:0/18:2(9Z,12Z)/22:6(4Z,7Z,10Z,13Z,16Z,19Z)/18:0) (SMP0078439); Cardiolipin Biosynthesis CL(18:0/18:2(9Z,12Z)/22:6(4Z,7Z,10Z,13Z,16Z,19Z)/18:2(9Z,12Z)) (SMP0078440); Cardiolipin Biosynthesis CL(18:0/18:2(9Z,12Z)/22:6(4Z,7Z,10Z,13Z,16Z,19Z)/22:6(4Z,7Z,10Z,13Z,16Z,19Z)) (SMP0078441); Cardiolipin Biosynthesis CL(18:0/20:4(5Z,8Z,11Z,14Z)/16:1(9Z)/16:1(9Z)) (SMP0078442); Cardiolipin Biosynthesis CL(18:0/20:4(5Z,8Z,11Z,14Z)/16:1(9Z)/18:0) (SMP0078443); Cardiolipin Biosynthesis CL(18:0/20:4(5Z,8Z,11Z,14Z)/16:1(9Z)/20:4(5Z,8Z,11Z,14Z)) (SMP0078444); Cardiolipin Biosynthesis CL(18:0/20:4(5Z,8Z,11Z,14Z)/18:0/20:4(5Z,8Z,11Z,14Z)) (SMP0078445); Cardiolipin Biosynthesis CL(18:0/20:4(5Z,8Z,11Z,14Z)/18:0/22:5(4Z,7Z,10Z,13Z,16Z)) (SMP0078446); Cardiolipin Biosynthesis CL(18:0/20:4(5Z,8Z,11Z,14Z)/18:0/22:5(7Z,10Z,13Z,16Z,19Z)) (SMP0078447); Cardiolipin Biosynthesis CL(18:0/20:4(5Z,8Z,11Z,14Z)/18:0/22:6(4Z,7Z,10Z,13Z,16Z,19Z)) (SMP0078448); Cardiolipin Biosynthesis CL(18:0/20:4(5Z,8Z,11Z,14Z)/18:1(11Z)/18:0) (SMP0078449); Cardiolipin Biosynthesis CL(18:0/20:4(5Z,8Z,11Z,14Z)/18:1(11Z)/18:1(11Z)) (SMP0078450); Cardiolipin Biosynthesis CL(18:0/20:4(5Z,8Z,11Z,14Z)/18:1(11Z)/18:1(9Z)) (SMP0078451); Cardiolipin Biosynthesis CL(18:0/20:4(5Z,8Z,11Z,14Z)/18:1(11Z)/20:4(5Z,8Z,11Z,14Z)) (SMP0078452); Cardiolipin Biosynthesis CL(18:0/20:4(5Z,8Z,11Z,14Z)/18:1(9Z)/18:0) (SMP0078453); Cardiolipin Biosynthesis CL(18:0/20:4(5Z,8Z,11Z,14Z)/18:1(9Z)/18:1(11Z)) (SMP0078454); Cardiolipin Biosynthesis CL(18:0/20:4(5Z,8Z,11Z,14Z)/18:1(9Z)/18:1(9Z)) (SMP0078455); Cardiolipin Biosynthesis CL(18:0/20:4(5Z,8Z,11Z,14Z)/18:1(9Z)/20:4(5Z,8Z,11Z,14Z)) (SMP0078456); Cardiolipin Biosynthesis CL(18:0/20:4(5Z,8Z,11Z,14Z)/18:2(9Z,12Z)/18:0) (SMP0078457); Cardiolipin Biosynthesis CL(18:0/20:4(5Z,8Z,11Z,14Z)/18:2(9Z,12Z)/18:2(9Z,12Z)) (SMP0078458); Cardiolipin Biosynthesis CL(18:0/20:4(5Z,8Z,11Z,14Z)/18:2(9Z,12Z)/20:4(5Z,8Z,11Z,14Z)) (SMP0078459); Cardiolipin Biosynthesis CL(18:0/20:4(5Z,8Z,11Z,14Z)/20:4(5Z,8Z,11Z,14Z)/16:0) (SMP0078460); Cardiolipin Biosynthesis CL(18:0/20:4(5Z,8Z,11Z,14Z)/20:4(5Z,8Z,11Z,14Z)/16:1(9Z)) (SMP0078461); Cardiolipin Biosynthesis CL(18:0/20:4(5Z,8Z,11Z,14Z)/20:4(5Z,8Z,11Z,14Z)/18:0) (SMP0078462); Cardiolipin Biosynthesis CL(18:0/20:4(5Z,8Z,11Z,14Z)/20:4(5Z,8Z,11Z,14Z)/18:1(11Z)) (SMP0078463); Cardiolipin Biosynthesis CL(18:0/20:4(5Z,8Z,11Z,14Z)/20:4(5Z,8Z,11Z,14Z)/18:1(9Z)) (SMP0078464); Cardiolipin Biosynthesis CL(18:0/20:4(5Z,8Z,11Z,14Z)/20:4(5Z,8Z,11Z,14Z)/18:2(9Z,12Z)) (SMP0078465); Cardiolipin Biosynthesis CL(18:0/20:4(5Z,8Z,11Z,14Z)/20:4(5Z,8Z,11Z,14Z)/20:4(5Z,8Z,11Z,14Z)) (SMP0078466); Cardiolipin Biosynthesis CL(18:0/20:4(5Z,8Z,11Z,14Z)/20:4(5Z,8Z,11Z,14Z)/22:5(4Z,7Z,10Z,13Z,16Z)) (SMP0078467); Cardiolipin Biosynthesis CL(18:0/20:4(5Z,8Z,11Z,14Z)/20:4(5Z,8Z,11Z,14Z)/22:5(7Z,10Z,13Z,16Z,19Z)) (SMP0078468); Cardiolipin Biosynthesis CL(18:0/20:4(5Z,8Z,11Z,14Z)/20:4(5Z,8Z,11Z,14Z)/22:6(4Z,7Z,10Z,13Z,16Z,19Z)) (SMP0078469); Cardiolipin Biosynthesis CL(18:0/20:4(5Z,8Z,11Z,14Z)/22:5(4Z,7Z,10Z,13Z,16Z)/18:0) (SMP0078470); Cardiolipin Biosynthesis CL(18:0/20:4(5Z,8Z,11Z,14Z)/22:5(4Z,7Z,10Z,13Z,16Z)/20:4(5Z,8Z,11Z,14Z)) (SMP0078471); Cardiolipin Biosynthesis CL(18:0/20:4(5Z,8Z,11Z,14Z)/22:5(4Z,7Z,10Z,13Z,16Z)/22:5(4Z,7Z,10Z,13Z,16Z)) (SMP0078472); Cardiolipin Biosynthesis CL(18:0/20:4(5Z,8Z,11Z,14Z)/22:5(4Z,7Z,10Z,13Z,16Z)/22:5(7Z,10Z,13Z,16Z,19Z)) (SMP0078473); Cardiolipin Biosynthesis CL(18:0/20:4(5Z,8Z,11Z,14Z)/22:5(7Z,10Z,13Z,16Z,19Z)/18:0) (SMP0078474); Cardiolipin Biosynthesis CL(18:0/20:4(5Z,8Z,11Z,14Z)/22:5(7Z,10Z,13Z,16Z,19Z)/20:4(5Z,8Z,11Z,14Z)) (SMP0078475); Cardiolipin Biosynthesis CL(18:0/20:4(5Z,8Z,11Z,14Z)/22:5(7Z,10Z,13Z,16Z,19Z)/22:5(4Z,7Z,10Z,13Z,16Z)) (SMP0078476); Cardiolipin Biosynthesis CL(18:0/20:4(5Z,8Z,11Z,14Z)/22:5(7Z,10Z,13Z,16Z,19Z)/22:5(7Z,10Z,13Z,16Z,19Z)) (SMP0078477); Cardiolipin Biosynthesis CL(18:0/20:4(5Z,8Z,11Z,14Z)/22:6(4Z,7Z,10Z,13Z,16Z,19Z)/18:0) (SMP0078478); Cardiolipin Biosynthesis CL(18:0/20:4(5Z,8Z,11Z,14Z)/22:6(4Z,7Z,10Z,13Z,16Z,19Z)/20:4(5Z,8Z,11Z,14Z)) (SMP0078479); Cardiolipin Biosynthesis CL(18:0/20:4(5Z,8Z,11Z,14Z)/22:6(4Z,7Z,10Z,13Z,16Z,19Z)/22:6(4Z,7Z,10Z,13Z,16Z,19Z)) (SMP0078480); Cardiolipin Biosynthesis CL(18:0/22:5(4Z,7Z,10Z,13Z,16Z)/16:1(9Z)/16:1(9Z)) (SMP0078481); Cardiolipin Biosynthesis CL(18:0/22:5(4Z,7Z,10Z,13Z,16Z)/16:1(9Z)/18:0) (SMP0078482); Cardiolipin Biosynthesis CL(18:0/22:5(4Z,7Z,10Z,13Z,16Z)/16:1(9Z)/22:5(4Z,7Z,10Z,13Z,16Z)) (SMP0078483); Cardiolipin Biosynthesis CL(18:0/22:5(4Z,7Z,10Z,13Z,16Z)/16:1(9Z)/22:5(7Z,10Z,13Z,16Z,19Z)) (SMP0078484); Cardiolipin Biosynthesis CL(18:0/22:5(4Z,7Z,10Z,13Z,16Z)/18:0/22:5(4Z,7Z,10Z,13Z,16Z)) (SMP0078485); Cardiolipin Biosynthesis CL(18:0/22:5(4Z,7Z,10Z,13Z,16Z)/18:0/22:5(7Z,10Z,13Z,16Z,19Z)) (SMP0078486); Cardiolipin Biosynthesis CL(18:0/22:5(4Z,7Z,10Z,13Z,16Z)/18:0/22:6(4Z,7Z,10Z,13Z,16Z,19Z)) (SMP0078487); Cardiolipin Biosynthesis CL(18:0/22:5(4Z,7Z,10Z,13Z,16Z)/18:1(11Z)/18:0) (SMP0078488); Cardiolipin Biosynthesis CL(18:0/22:5(4Z,7Z,10Z,13Z,16Z)/18:1(11Z)/18:1(11Z)) (SMP0078489); Cardiolipin Biosynthesis CL(18:0/22:5(4Z,7Z,10Z,13Z,16Z)/18:1(11Z)/18:1(9Z)) (SMP0078490); Cardiolipin Biosynthesis CL(18:0/22:5(4Z,7Z,10Z,13Z,16Z)/18:1(11Z)/22:5(4Z,7Z,10Z,13Z,16Z)) (SMP0078491); Cardiolipin Biosynthesis CL(18:0/22:5(4Z,7Z,10Z,13Z,16Z)/18:1(11Z)/22:5(7Z,10Z,13Z,16Z,19Z)) (SMP0078492); Cardiolipin Biosynthesis CL(18:0/22:5(4Z,7Z,10Z,13Z,16Z)/18:1(9Z)/18:0) (SMP0078493); Cardiolipin Biosynthesis CL(18:0/22:5(4Z,7Z,10Z,13Z,16Z)/18:1(9Z)/18:1(11Z)) (SMP0078494); Cardiolipin Biosynthesis CL(18:0/22:5(4Z,7Z,10Z,13Z,16Z)/18:1(9Z)/18:1(9Z)) (SMP0078495); Cardiolipin Biosynthesis CL(18:0/22:5(4Z,7Z,10Z,13Z,16Z)/18:1(9Z)/22:5(4Z,7Z,10Z,13Z,16Z)) (SMP0078496); Cardiolipin Biosynthesis CL(18:0/22:5(4Z,7Z,10Z,13Z,16Z)/18:1(9Z)/22:5(7Z,10Z,13Z,16Z,19Z)) (SMP0078497); Cardiolipin Biosynthesis CL(18:0/22:5(4Z,7Z,10Z,13Z,16Z)/18:2(9Z,12Z)/18:0) (SMP0078498); Cardiolipin Biosynthesis CL(18:0/22:5(4Z,7Z,10Z,13Z,16Z)/18:2(9Z,12Z)/18:2(9Z,12Z)) (SMP0078499); Cardiolipin Biosynthesis CL(18:0/22:5(4Z,7Z,10Z,13Z,16Z)/18:2(9Z,12Z)/22:5(4Z,7Z,10Z,13Z,16Z)) (SMP0078500); Cardiolipin Biosynthesis CL(18:0/22:5(4Z,7Z,10Z,13Z,16Z)/18:2(9Z,12Z)/22:5(7Z,10Z,13Z,16Z,19Z)) (SMP0078501); Cardiolipin Biosynthesis CL(18:0/22:5(4Z,7Z,10Z,13Z,16Z)/20:4(5Z,8Z,11Z,14Z)/18:0) (SMP0078502); Cardiolipin Biosynthesis CL(18:0/22:5(4Z,7Z,10Z,13Z,16Z)/20:4(5Z,8Z,11Z,14Z)/20:4(5Z,8Z,11Z,14Z)) (SMP0078503); Cardiolipin Biosynthesis CL(18:0/22:5(4Z,7Z,10Z,13Z,16Z)/20:4(5Z,8Z,11Z,14Z)/22:5(4Z,7Z,10Z,13Z,16Z)) (SMP0078504); Cardiolipin Biosynthesis CL(18:0/22:5(4Z,7Z,10Z,13Z,16Z)/20:4(5Z,8Z,11Z,14Z)/22:5(7Z,10Z,13Z,16Z,19Z)) (SMP0078505); Cardiolipin Biosynthesis CL(18:0/22:5(4Z,7Z,10Z,13Z,16Z)/22:5(4Z,7Z,10Z,13Z,16Z)/16:0) (SMP0078506); Cardiolipin Biosynthesis CL(18:0/22:5(4Z,7Z,10Z,13Z,16Z)/22:5(4Z,7Z,10Z,13Z,16Z)/16:1(9Z)) (SMP0078507); Cardiolipin Biosynthesis CL(18:0/22:5(4Z,7Z,10Z,13Z,16Z)/22:5(4Z,7Z,10Z,13Z,16Z)/18:0) (SMP0078508); Cardiolipin Biosynthesis CL(18:0/22:5(4Z,7Z,10Z,13Z,16Z)/22:5(4Z,7Z,10Z,13Z,16Z)/18:1(11Z)) (SMP0078509); Cardiolipin Biosynthesis CL(18:0/22:5(4Z,7Z,10Z,13Z,16Z)/22:5(4Z,7Z,10Z,13Z,16Z)/18:1(9Z)) (SMP0078510); Cardiolipin Biosynthesis CL(18:0/22:5(4Z,7Z,10Z,13Z,16Z)/22:5(4Z,7Z,10Z,13Z,16Z)/18:2(9Z,12Z)) (SMP0078511); Cardiolipin Biosynthesis CL(18:0/22:5(4Z,7Z,10Z,13Z,16Z)/22:5(4Z,7Z,10Z,13Z,16Z)/20:4(5Z,8Z,11Z,14Z)) (SMP0078512); Cardiolipin Biosynthesis CL(18:0/22:5(4Z,7Z,10Z,13Z,16Z)/22:5(4Z,7Z,10Z,13Z,16Z)/22:5(4Z,7Z,10Z,13Z,16Z)) (SMP0078513); Cardiolipin Biosynthesis CL(18:0/22:5(4Z,7Z,10Z,13Z,16Z)/22:5(4Z,7Z,10Z,13Z,16Z)/22:5(7Z,10Z,13Z,16Z,19Z)) (SMP0078514); Cardiolipin Biosynthesis CL(18:0/22:5(4Z,7Z,10Z,13Z,16Z)/22:5(4Z,7Z,10Z,13Z,16Z)/22:6(4Z,7Z,10Z,13Z,16Z,19Z)) (SMP0078515); Cardiolipin Biosynthesis CL(18:0/22:5(4Z,7Z,10Z,13Z,16Z)/22:5(7Z,10Z,13Z,16Z,19Z)/16:0) (SMP0078516); Cardiolipin Biosynthesis CL(18:0/22:5(4Z,7Z,10Z,13Z,16Z)/22:5(7Z,10Z,13Z,16Z,19Z)/16:1(9Z)) (SMP0078517); Cardiolipin Biosynthesis CL(18:0/22:5(4Z,7Z,10Z,13Z,16Z)/22:5(7Z,10Z,13Z,16Z,19Z)/18:0) (SMP0078518); Cardiolipin Biosynthesis CL(18:0/22:5(4Z,7Z,10Z,13Z,16Z)/22:5(7Z,10Z,13Z,16Z,19Z)/18:1(11Z)) (SMP0078519); Cardiolipin Biosynthesis CL(18:0/22:5(4Z,7Z,10Z,13Z,16Z)/22:5(7Z,10Z,13Z,16Z,19Z)/18:1(9Z)) (SMP0078520); Cardiolipin Biosynthesis CL(18:0/22:5(4Z,7Z,10Z,13Z,16Z)/22:5(7Z,10Z,13Z,16Z,19Z)/18:2(9Z,12Z)) (SMP0078521); Cardiolipin Biosynthesis CL(18:0/22:5(4Z,7Z,10Z,13Z,16Z)/22:5(7Z,10Z,13Z,16Z,19Z)/20:4(5Z,8Z,11Z,14Z)) (SMP0078522); Cardiolipin Biosynthesis CL(18:0/22:5(4Z,7Z,10Z,13Z,16Z)/22:5(7Z,10Z,13Z,16Z,19Z)/22:5(4Z,7Z,10Z,13Z,16Z)) (SMP0078523); Cardiolipin Biosynthesis CL(18:0/22:5(4Z,7Z,10Z,13Z,16Z)/22:5(7Z,10Z,13Z,16Z,19Z)/22:5(7Z,10Z,13Z,16Z,19Z)) (SMP0078524); Cardiolipin Biosynthesis CL(18:0/22:5(4Z,7Z,10Z,13Z,16Z)/22:5(7Z,10Z,13Z,16Z,19Z)/22:6(4Z,7Z,10Z,13Z,16Z,19Z)) (SMP0078525); Cardiolipin Biosynthesis CL(18:0/22:5(4Z,7Z,10Z,13Z,16Z)/22:6(4Z,7Z,10Z,13Z,16Z,19Z)/18:0) (SMP0078526); Cardiolipin Biosynthesis CL(18:0/22:5(4Z,7Z,10Z,13Z,16Z)/22:6(4Z,7Z,10Z,13Z,16Z,19Z)/22:5(4Z,7Z,10Z,13Z,16Z)) (SMP0078527); Cardiolipin Biosynthesis CL(18:0/22:5(4Z,7Z,10Z,13Z,16Z)/22:6(4Z,7Z,10Z,13Z,16Z,19Z)/22:5(7Z,10Z,13Z,16Z,19Z)) (SMP0078528); Cardiolipin Biosynthesis CL(18:0/22:5(4Z,7Z,10Z,13Z,16Z)/22:6(4Z,7Z,10Z,13Z,16Z,19Z)/22:6(4Z,7Z,10Z,13Z,16Z,19Z)) (SMP0078529); Cardiolipin Biosynthesis CL(18:0/22:5(7Z,10Z,13Z,16Z,19Z)/16:1(9Z)/16:1(9Z)) (SMP0078530); Cardiolipin Biosynthesis CL(18:0/22:5(7Z,10Z,13Z,16Z,19Z)/16:1(9Z)/18:0) (SMP0078531); Cardiolipin Biosynthesis CL(18:0/22:5(7Z,10Z,13Z,16Z,19Z)/16:1(9Z)/22:5(4Z,7Z,10Z,13Z,16Z)) (SMP0078532); Cardiolipin Biosynthesis CL(18:0/22:5(7Z,10Z,13Z,16Z,19Z)/16:1(9Z)/22:5(7Z,10Z,13Z,16Z,19Z)) (SMP0078533); Cardiolipin Biosynthesis CL(18:0/22:5(7Z,10Z,13Z,16Z,19Z)/18:0/22:5(7Z,10Z,13Z,16Z,19Z)) (SMP0078534); Cardiolipin Biosynthesis CL(18:0/22:5(7Z,10Z,13Z,16Z,19Z)/18:0/22:6(4Z,7Z,10Z,13Z,16Z,19Z)) (SMP0078535); Cardiolipin Biosynthesis CL(18:0/22:5(7Z,10Z,13Z,16Z,19Z)/18:1(11Z)/18:0) (SMP0078536); Cardiolipin Biosynthesis CL(18:0/22:5(7Z,10Z,13Z,16Z,19Z)/18:1(11Z)/18:1(11Z)) (SMP0078537); Cardiolipin Biosynthesis CL(18:0/22:5(7Z,10Z,13Z,16Z,19Z)/18:1(11Z)/18:1(9Z)) (SMP0078538); Cardiolipin Biosynthesis CL(18:0/22:5(7Z,10Z,13Z,16Z,19Z)/18:1(11Z)/22:5(4Z,7Z,10Z,13Z,16Z)) (SMP0078539); Cardiolipin Biosynthesis CL(18:0/22:5(7Z,10Z,13Z,16Z,19Z)/18:1(11Z)/22:5(7Z,10Z,13Z,16Z,19Z)) (SMP0078540); Cardiolipin Biosynthesis CL(18:0/22:5(7Z,10Z,13Z,16Z,19Z)/18:1(9Z)/18:0) (SMP0078541); Cardiolipin Biosynthesis CL(18:0/22:5(7Z,10Z,13Z,16Z,19Z)/18:1(9Z)/18:1(11Z)) (SMP0078542); Cardiolipin Biosynthesis CL(18:0/22:5(7Z,10Z,13Z,16Z,19Z)/18:1(9Z)/18:1(9Z)) (SMP0078543); Cardiolipin Biosynthesis CL(18:0/22:5(7Z,10Z,13Z,16Z,19Z)/18:1(9Z)/22:5(4Z,7Z,10Z,13Z,16Z)) (SMP0078544); Cardiolipin Biosynthesis CL(18:0/22:5(7Z,10Z,13Z,16Z,19Z)/18:1(9Z)/22:5(7Z,10Z,13Z,16Z,19Z)) (SMP0078545); Cardiolipin Biosynthesis CL(18:0/22:5(7Z,10Z,13Z,16Z,19Z)/18:2(9Z,12Z)/18:0) (SMP0078546); Cardiolipin Biosynthesis CL(18:0/22:5(7Z,10Z,13Z,16Z,19Z)/18:2(9Z,12Z)/18:2(9Z,12Z)) (SMP0078547); Cardiolipin Biosynthesis CL(18:0/22:5(7Z,10Z,13Z,16Z,19Z)/18:2(9Z,12Z)/22:5(4Z,7Z,10Z,13Z,16Z)) (SMP0078548); Cardiolipin Biosynthesis CL(18:0/22:5(7Z,10Z,13Z,16Z,19Z)/18:2(9Z,12Z)/22:5(7Z,10Z,13Z,16Z,19Z)) (SMP0078549); Cardiolipin Biosynthesis CL(18:0/22:5(7Z,10Z,13Z,16Z,19Z)/20:4(5Z,8Z,11Z,14Z)/18:0) (SMP0078550); Cardiolipin Biosynthesis CL(18:0/22:5(7Z,10Z,13Z,16Z,19Z)/20:4(5Z,8Z,11Z,14Z)/20:4(5Z,8Z,11Z,14Z)) (SMP0078551); Cardiolipin Biosynthesis CL(18:0/22:5(7Z,10Z,13Z,16Z,19Z)/20:4(5Z,8Z,11Z,14Z)/22:5(4Z,7Z,10Z,13Z,16Z)) (SMP0078552); Cardiolipin Biosynthesis CL(18:0/22:5(7Z,10Z,13Z,16Z,19Z)/20:4(5Z,8Z,11Z,14Z)/22:5(7Z,10Z,13Z,16Z,19Z)) (SMP0078553); Cardiolipin Biosynthesis CL(18:0/22:5(7Z,10Z,13Z,16Z,19Z)/22:5(4Z,7Z,10Z,13Z,16Z)/16:0) (SMP0078554); Cardiolipin Biosynthesis CL(18:0/22:5(7Z,10Z,13Z,16Z,19Z)/22:5(4Z,7Z,10Z,13Z,16Z)/16:1(9Z)) (SMP0078555); Cardiolipin Biosynthesis CL(18:0/22:5(7Z,10Z,13Z,16Z,19Z)/22:5(4Z,7Z,10Z,13Z,16Z)/18:0) (SMP0078556); Cardiolipin Biosynthesis CL(18:0/22:5(7Z,10Z,13Z,16Z,19Z)/22:5(4Z,7Z,10Z,13Z,16Z)/18:1(11Z)) (SMP0078557); Cardiolipin Biosynthesis CL(18:0/22:5(7Z,10Z,13Z,16Z,19Z)/22:5(4Z,7Z,10Z,13Z,16Z)/18:1(9Z)) (SMP0078558); Cardiolipin Biosynthesis CL(18:0/22:5(7Z,10Z,13Z,16Z,19Z)/22:5(4Z,7Z,10Z,13Z,16Z)/18:2(9Z,12Z)) (SMP0078559); Cardiolipin Biosynthesis CL(18:0/22:5(7Z,10Z,13Z,16Z,19Z)/22:5(4Z,7Z,10Z,13Z,16Z)/20:4(5Z,8Z,11Z,14Z)) (SMP0078560); Cardiolipin Biosynthesis CL(18:0/22:5(7Z,10Z,13Z,16Z,19Z)/22:5(4Z,7Z,10Z,13Z,16Z)/22:5(4Z,7Z,10Z,13Z,16Z)) (SMP0078561); Cardiolipin Biosynthesis CL(18:0/22:5(7Z,10Z,13Z,16Z,19Z)/22:5(4Z,7Z,10Z,13Z,16Z)/22:5(7Z,10Z,13Z,16Z,19Z)) (SMP0078562); Cardiolipin Biosynthesis CL(18:0/22:5(7Z,10Z,13Z,16Z,19Z)/22:5(4Z,7Z,10Z,13Z,16Z)/22:6(4Z,7Z,10Z,13Z,16Z,19Z)) (SMP0078563); Cardiolipin Biosynthesis CL(18:0/22:5(7Z,10Z,13Z,16Z,19Z)/22:5(7Z,10Z,13Z,16Z,19Z)/16:0) (SMP0078564); Cardiolipin Biosynthesis CL(18:0/22:5(7Z,10Z,13Z,16Z,19Z)/22:5(7Z,10Z,13Z,16Z,19Z)/16:1(9Z)) (SMP0078565); Cardiolipin Biosynthesis CL(18:0/22:5(7Z,10Z,13Z,16Z,19Z)/22:5(7Z,10Z,13Z,16Z,19Z)/18:0) (SMP0078566); Cardiolipin Biosynthesis CL(18:0/22:5(7Z,10Z,13Z,16Z,19Z)/22:5(7Z,10Z,13Z,16Z,19Z)/18:1(11Z)) (SMP0078567); Cardiolipin Biosynthesis CL(18:0/22:5(7Z,10Z,13Z,16Z,19Z)/22:5(7Z,10Z,13Z,16Z,19Z)/18:1(9Z)) (SMP0078568); Cardiolipin Biosynthesis CL(18:0/22:5(7Z,10Z,13Z,16Z,19Z)/22:5(7Z,10Z,13Z,16Z,19Z)/18:2(9Z,12Z)) (SMP0078569); Cardiolipin Biosynthesis CL(18:0/22:5(7Z,10Z,13Z,16Z,19Z)/22:5(7Z,10Z,13Z,16Z,19Z)/20:4(5Z,8Z,11Z,14Z)) (SMP0078570); Cardiolipin Biosynthesis CL(18:0/22:5(7Z,10Z,13Z,16Z,19Z)/22:5(7Z,10Z,13Z,16Z,19Z)/22:5(4Z,7Z,10Z,13Z,16Z)) (SMP0078571); Cardiolipin Biosynthesis CL(18:0/22:5(7Z,10Z,13Z,16Z,19Z)/22:5(7Z,10Z,13Z,16Z,19Z)/22:5(7Z,10Z,13Z,16Z,19Z)) (SMP0078572); Cardiolipin Biosynthesis CL(18:0/22:5(7Z,10Z,13Z,16Z,19Z)/22:5(7Z,10Z,13Z,16Z,19Z)/22:6(4Z,7Z,10Z,13Z,16Z,19Z)) (SMP0078573); Cardiolipin Biosynthesis CL(18:0/22:5(7Z,10Z,13Z,16Z,19Z)/22:6(4Z,7Z,10Z,13Z,16Z,19Z)/18:0) (SMP0078574); Cardiolipin Biosynthesis CL(18:0/22:5(7Z,10Z,13Z,16Z,19Z)/22:6(4Z,7Z,10Z,13Z,16Z,19Z)/22:5(4Z,7Z,10Z,13Z,16Z)) (SMP0078575); Cardiolipin Biosynthesis CL(18:0/22:5(7Z,10Z,13Z,16Z,19Z)/22:6(4Z,7Z,10Z,13Z,16Z,19Z)/22:5(7Z,10Z,13Z,16Z,19Z)) (SMP0078576); Cardiolipin Biosynthesis CL(18:0/22:5(7Z,10Z,13Z,16Z,19Z)/22:6(4Z,7Z,10Z,13Z,16Z,19Z)/22:6(4Z,7Z,10Z,13Z,16Z,19Z)) (SMP0078577); Cardiolipin Biosynthesis CL(18:0/22:6(4Z,7Z,10Z,13Z,16Z,19Z)/16:1(9Z)/16:1(9Z)) (SMP0078578); Cardiolipin Biosynthesis CL(18:0/22:6(4Z,7Z,10Z,13Z,16Z,19Z)/16:1(9Z)/18:0) (SMP0078579); Cardiolipin Biosynthesis CL(18:0/22:6(4Z,7Z,10Z,13Z,16Z,19Z)/16:1(9Z)/22:6(4Z,7Z,10Z,13Z,16Z,19Z)) (SMP0078580); Cardiolipin Biosynthesis CL(18:0/22:6(4Z,7Z,10Z,13Z,16Z,19Z)/18:0/22:6(4Z,7Z,10Z,13Z,16Z,19Z)) (SMP0078581); Cardiolipin Biosynthesis CL(18:0/22:6(4Z,7Z,10Z,13Z,16Z,19Z)/18:1(11Z)/18:0) (SMP0078582); Cardiolipin Biosynthesis CL(18:0/22:6(4Z,7Z,10Z,13Z,16Z,19Z)/18:1(11Z)/18:1(11Z)) (SMP0078583); Cardiolipin Biosynthesis CL(18:0/22:6(4Z,7Z,10Z,13Z,16Z,19Z)/18:1(11Z)/18:1(9Z)) (SMP0078584); Cardiolipin Biosynthesis CL(18:0/22:6(4Z,7Z,10Z,13Z,16Z,19Z)/18:1(11Z)/22:6(4Z,7Z,10Z,13Z,16Z,19Z)) (SMP0078585); Cardiolipin Biosynthesis CL(18:0/22:6(4Z,7Z,10Z,13Z,16Z,19Z)/18:1(9Z)/18:0) (SMP0078586); Cardiolipin Biosynthesis CL(18:0/22:6(4Z,7Z,10Z,13Z,16Z,19Z)/18:1(9Z)/18:1(11Z)) (SMP0078587); Cardiolipin Biosynthesis CL(18:0/22:6(4Z,7Z,10Z,13Z,16Z,19Z)/18:1(9Z)/18:1(9Z)) (SMP0078588); Cardiolipin Biosynthesis CL(18:0/22:6(4Z,7Z,10Z,13Z,16Z,19Z)/18:1(9Z)/22:6(4Z,7Z,10Z,13Z,16Z,19Z)) (SMP0078589); Cardiolipin Biosynthesis CL(18:0/22:6(4Z,7Z,10Z,13Z,16Z,19Z)/18:2(9Z,12Z)/18:0) (SMP0078590); Cardiolipin Biosynthesis CL(18:0/22:6(4Z,7Z,10Z,13Z,16Z,19Z)/18:2(9Z,12Z)/18:2(9Z,12Z)) (SMP0078591)

Protein: Dihydroxyacetone phosphate acyltransferase (gene GNPAT, UniProt A4IF87, BMDBP00212) (part 6 of 47)